# Wnt signaling modulation, SOST/LRP4
KEGG network element N01441, Homo sapiens
Type: Reference

Definition:
(SOST+LRP4) -| (FZD+LRP5/6)

Steps:
1) (SOST+LRP4) inhibits (FZD+LRP5/6) ((FZD1, FZD2, FZD3, FZD4, FZD5, FZD6, FZD7, FZD8, FZD9, FZD10)+(LRP5, LRP6)).

Genes:
- SOST; sclerostin (GeneID 50964)
- LRP4; LDL receptor related protein 4 (GeneID 4038)
- FZD1; frizzled class receptor 1 (GeneID 8321)
- FZD2; frizzled class receptor 2 (GeneID 2535)
- FZD3; frizzled class receptor 3 (GeneID 7976)
- FZD4; frizzled class receptor 4 (GeneID 8322)
- FZD5; frizzled class receptor 5 (GeneID 7855)
- FZD6; frizzled class receptor 6 (GeneID 8323)
- FZD7; frizzled class receptor 7 (GeneID 8324)
- FZD8; frizzled class receptor 8 (GeneID 8325)
- FZD9; frizzled class receptor 9 (GeneID 8326)
- FZD10; frizzled class receptor 10 (GeneID 11211)
- LRP5; LDL receptor related protein 5 (GeneID 4041)
- LRP6; LDL receptor related protein 6 (GeneID 4040)

Network maps:
- WNT signaling (nt06505)

Pathways:
- Wnt signaling pathway (hsa04310)

References:
- Rossi M et al. Looking for new anabolic treatment from rare diseases of bone formation. J Endocrinol 248:R29-R40 (2021) doi:10.1530/JOE-20-0285
- Vasiliadis ES et al. The Role of Sclerostin in Bone Diseases. J Clin Med 11:806 (2022) doi:10.3390/jcm11030806
- Huybrechts Y et al. WNT Signaling and Bone: Lessons From Skeletal Dysplasias and Disorders. Front Endocrinol (Lausanne) 11:165 (2020) doi:10.3389/fendo.2020.00165
